Organism: Clostridia-2
Source: RegPrecise 3
Regulator type: Transcription factor
Regulation mode: repressor
Genomes: Clostridium difficile 630 (6 genes); Clostridium bartlettii DSM 16795 (6 genes); Clostridium hiranonis DSM 13275 (7 genes)
Most common sites: GAGAACAAATGTTTGT, AAAAACTTATGTTTGC, TAGAACATAAGTTTTT, AGGAACAAATGTTTGC, TAGAACATAGGTTTGG, GCGAACAAATGTTTGA

Regulated gene orthologs, most conserved first:
- recA (Recombination protein A): 3 of 3 genomes (CD1328, CLOBAR_02147, CLOHIR_01234)
- ruvC (Crossover junction endodeoxyribonuclease RuvC (EC 3.1.22.4)): 3 of 3 genomes (CD2807, CLOBAR_01180, CLOHIR_00903)
- ruvA (Holliday junction DNA helicase RuvA): 3 of 3 genomes (CD2806, CLOBAR_01179, CLOHIR_00904)
- ruvB (Holliday junction DNA helicase RuvB): 3 of 3 genomes (CD2805, CLOBAR_01178, CLOHIR_00905)
- lexA (SOS-response repressor and protease LexA (EC 3.4.21.88)): 3 of 3 genomes (CD1931, CLOBAR_01865, CLOHIR_00530)
- recD (RecD-like DNA helicase YrrC): 1 of 3 genomes (CLOHIR_00026)
- comF (ComF operon protein C): 1 of 3 genomes (CLOHIR_00027)

Regulog: LexA - Clostridia-2
Biological process: SOS response
Effector: DNA damage
Regulator family: LexA
